Hesperidin
organism not stated, Comparative Toxicogenomics Database, MeSH D006569

Hesperidin affects the activity of protein:
- HRH1 (PMID 19016407)

Interactions in context:
- [Hesperidin affects the activity of HRH1 protein] which results in increased abundance of Nitric Oxide (PMID 19016407)
- Hesperidin inhibits the reaction [SLCO2B1 protein results in increased uptake of estrone sulfate] (PMID 23794501)
- [Phlorhizin co-treated with Phloretin co-treated with Hesperidin co-treated with Quercetin] inhibits the reaction [SLCO2B1 protein results in increased uptake of estrone sulfate] (PMID 23794501)
- Hesperidin inhibits the reaction [Lipopolysaccharides results in increased expression of TNF] (PMID 18720166)

Effects on cell and tissue processes:
- Hesperidin results in increased peristalsis, in Gastrointestinal Tract (PMID 19016407)
- Hesperidin results in increased regulation of nitric oxide biosynthetic process, in Gastrointestinal Tract (PMID 19016407)
